Organism: Homo sapiens

Steps:

Step 1. Phosphorylation
Inputs: D-5-Phospho-ribosyl 1-diphosphate + AMP
Outputs: ATP + D-Ribose 5-phosphate
Reversible.
Location: cell
Catalyst: PRPS2 | PRPS1 | PRPS1L1
Where:
  D-5-Phospho-ribosyl 1-diphosphate = 5-O-phosphono-alpha-D-ribofuranosyl diphosphate

Members (2): PRPS1L1, PRPS2
Rattus norvegicus genes: Prps1

Name of the pathway: ATP + D-Ribose 5-phosphate = AMP + D-5-Phospho-ribosyl 1-diphosphate ( Pyrimidine Nucleotides and Nucleosides metabolism )
INOH (Pathway Commons 12) MI0030390